Curated chemical-gene interactions, Comparative Toxicogenomics Database (part 2 of 3)
Organism: Rattus norvegicus

- the compound inhibits the reaction [Dexamethasone results in increased expression of PPARG protein] (PMID 38971901)
- Acetylcysteine inhibits the reaction [the compound results in increased expression of PPARGC1A mRNA] (PMID 21775390)
- [the compound co-treated with dapagliflozin] inhibits the reaction [[Fructose co-treated with Dietary Fats] results in decreased expression of PPARGC1A protein] (PMID 32259528)
- the compound inhibits the reaction [Dietary Fats results in decreased expression of PPARGC1A protein] (PMID 39577827)
- the compound inhibits the reaction [TNF protein results in decreased expression of PPARGC1A protein] (PMID 22343369)
- Farnesol inhibits the reaction [the compound inhibits the reaction [TNF protein results in decreased expression of PPARGC1A protein]] (PMID 22343369)
- Quercetin inhibits the reaction [the compound affects the expression of PPARGC1B mRNA] (PMID 21775390)
- the compound results in increased phosphorylation of and results in increased activity of PRKACA protein (PMID 19053045)
- N-(2-(4-bromocinnamylamino)ethyl)-5-isoquinolinesulfonamide inhibits the reaction [the compound results in increased phosphorylation of and results in increased activity of PRKACA protein] (PMID 19053045)
- [the compound co-treated with dapagliflozin] inhibits the reaction [[Fructose co-treated with Dietary Fats] results in increased expression of and results in increased phosphorylation of PRKCA protein] (PMID 32259528)
- [the compound co-treated with dapagliflozin] inhibits the reaction [[Fructose co-treated with Dietary Fats] results in decreased expression of PRKCZ protein] (PMID 32259528)
- [the compound co-treated with Pioglitazone] results in increased expression of PTGS2 protein (PMID 16908763)
- [dapagliflozin co-treated with the compound] inhibits the reaction [[Dietary Fats co-treated with Fructose] results in increased expression of PTGS2 protein] (PMID 34939712)
- the compound inhibits the reaction [Streptozocin results in increased activity of RAC1 protein] (PMID 17589825)
- the compound inhibits the reaction [[Dietary Fats co-treated with Ergocalciferols] results in increased expression of RELA mRNA] (PMID 38213245)
- the compound inhibits the reaction [[Dietary Fats co-treated with Ergocalciferols] results in increased expression of RELA protein] (PMID 38213245)
- the compound inhibits the reaction [Nitroglycerin results in increased localization of RELA protein] (PMID 19733216)
- [dapagliflozin co-treated with the compound] inhibits the reaction [[Dietary Fats co-treated with Fructose] results in increased expression of RELA protein] (PMID 34939712)
- the compound inhibits the reaction [Streptozocin results in increased activity of RHOA protein] (PMID 17589825)
- the compound inhibits the reaction [Dexamethasone results in decreased expression of RUNX2 mRNA] (PMID 38971901)
- the compound inhibits the reaction [Dexamethasone results in decreased expression of RUNX2 protein] (PMID 38971901)
- the compound inhibits the reaction [Fructose results in increased expression of SCD1 mRNA] (PMID 21122807)
- the compound inhibits the reaction [Fructose results in increased expression of SERPINE1 mRNA] (PMID 21122807)
- [dapagliflozin co-treated with the compound] inhibits the reaction [[Dietary Fats co-treated with Fructose] results in decreased expression of SIRT1 protein] (PMID 34939712)
- [Acetylcysteine co-treated with the compound] inhibits the reaction [sodium arsenite affects the localization of SLC4A1 protein] (PMID 20946910)
- the compound inhibits the reaction [Monocrotaline results in increased expression of SLC6A4 protein] (PMID 17575010)
- Acetylcysteine inhibits the reaction [the compound results in increased expression of SOD2 mRNA] (PMID 21775390)
- Quercetin affects the reaction [the compound affects the expression of SOD2 mRNA] (PMID 21775390)
- the compound inhibits the reaction [Dexamethasone results in decreased expression of SP7 protein] (PMID 38971901)
- [dapagliflozin co-treated with the compound] inhibits the reaction [[Dietary Fats co-treated with Fructose] results in increased expression of SQSTM1 protein] (PMID 34939712)
- [the compound co-treated with dapagliflozin] inhibits the reaction [[Fructose co-treated with Dietary Fats] results in increased expression of SREBF1 protein] (PMID 32259528)
- the compound inhibits the reaction [Dietary Fats results in increased expression of SREBF1 protein] (PMID 39577827)
- the compound inhibits the reaction [Fructose results in increased activity of SREBF1 protein] (PMID 19053045)
- the compound results in increased activity of and results in increased localization of SREBF2 protein (PMID 12056585)
- Mevalonic Acid inhibits the reaction [the compound results in increased expression of SREBF2 mRNA] (PMID 12056585)
- Acetylcysteine inhibits the reaction [the compound results in increased expression of TFAM mRNA] (PMID 21775390)
- 2-chloro-5-nitrobenzanilide inhibits the reaction [the compound inhibits the reaction [Paraquat results in increased expression of TGFB1 mRNA]] (PMID 24161914)
- the compound inhibits the reaction [Dietary Fats promotes the reaction [Isoproterenol results in increased expression of TGFB1 mRNA]] (PMID 32329363)
- the compound inhibits the reaction [Isoproterenol promotes the reaction [Dietary Fats results in increased expression of TGFB1 mRNA]] (PMID 32329363)
- the compound inhibits the reaction [Paraquat results in increased expression of TGFB1 mRNA] (PMID 24161914)
- the compound inhibits the reaction [[Dietary Fats co-treated with Ergocalciferols] results in increased expression of TLR4 mRNA] (PMID 38213245)
- the compound inhibits the reaction [[Dietary Fats co-treated with Ergocalciferols] results in increased expression of TLR4 protein] (PMID 38213245)
- the compound inhibits the reaction [Paraquat results in increased expression of TLR4 mRNA] (PMID 27883937)
- the compound inhibits the reaction [Paraquat results in increased expression of TLR4 protein] (PMID 27883937)
- the compound inhibits the reaction [[Dietary Fats co-treated with Ergocalciferols] results in increased expression of TNF protein] (PMID 38213245)
- the compound inhibits the reaction [Dietary Fats promotes the reaction [Isoproterenol results in increased expression of TNF mRNA]] (PMID 32329363)
- the compound inhibits the reaction [Isoproterenol promotes the reaction [Dietary Fats results in increased expression of TNF mRNA]] (PMID 32329363)
- the compound inhibits the reaction [Streptozocin results in increased expression of TNF protein] (PMID 17589825)
- the compound inhibits the reaction [TNF protein results in increased oxidation of Glucose] (PMID 22343369)
- [dapagliflozin co-treated with the compound] inhibits the reaction [[Dietary Fats co-treated with Fructose] results in increased expression of TNF protein] (PMID 34939712)
- the compound inhibits the reaction [Dexamethasone results in decreased expression of TNFRSF11B mRNA] (PMID 38971901)
- the compound inhibits the reaction [Dexamethasone results in decreased expression of TNFRSF11B protein] (PMID 38971901)
- the compound inhibits the reaction [sodium arsenite results in increased expression of VCAM1 protein] (PMID 25058445)
- the compound inhibits the reaction [Streptozocin results in increased expression of VCAM1 mRNA] (PMID 17589825)
- the compound inhibits the reaction [Streptozocin results in increased expression of VCAM1 protein] (PMID 17589825)
- [dapagliflozin co-treated with the compound] inhibits the reaction [[Dietary Fats co-treated with Fructose] results in increased expression of VIM protein] (PMID 34939712)
- the compound inhibits the reaction [Dexamethasone results in decreased expression of WNT5A mRNA] (PMID 38971901)
- the compound inhibits the reaction [Dexamethasone results in decreased expression of WNT5A protein] (PMID 38971901)
- [dapagliflozin co-treated with the compound] inhibits the reaction [[Dietary Fats co-treated with Fructose] results in decreased expression of WT1 protein] (PMID 34939712)

Effects on cell and tissue processes:
- [the compound co-treated with triptolide] affects adult feeding behavior (PMID 33600922)
- the compound results in decreased aerobic respiration, in Muscle, Skeletal, Mitochondria (PMID 21775390)
- Quercetin inhibits the reaction [the compound results in decreased aerobic respiration], in Muscle, Skeletal, Mitochondria (PMID 21775390)
- the compound promotes the reaction [Risedronic Acid results in increased apoptotic process], in Myoblasts, Skeletal, Cell Line (PMID 19505369)
- the compound results in decreased apoptotic process, in Spinal Cord (PMID 19429019)
- the compound results in increased apoptotic process, in Aorta, Muscle, Smooth, Vascular, Cells (PMID 17372815)
- the compound results in increased apoptotic process, in Hepatic Stellate Cells (PMID 18339080)
- Mevalonic Acid inhibits the reaction [the compound results in increased apoptotic process], in Hepatic Stellate Cells (PMID 18339080)
- U 0126 inhibits the reaction [the compound results in increased apoptotic process], in Hepatic Stellate Cells (PMID 18339080)
- the compound affects the reaction [Phenylephrine results in increased artery smooth muscle contraction], in Aorta, Thoracic (PMID 25058445)
- the compound results in decreased ATP biosynthetic process, in Muscles (PMID 27345130, 27815113)
- coenzyme Q10 inhibits the reaction [the compound results in decreased ATP biosynthetic process], in Muscles (PMID 27345130)
- the compound results in decreased bilirubin transport, in Hepatocytes, Cells, Cultured (PMID 24909372)
- [Acetylcysteine co-treated with the compound] inhibits the reaction [sodium arsenite results in increased bleb assembly], in Erythrocytes (PMID 20946910)
- the compound inhibits the reaction [Dexamethasone results in decreased bone mineralization], in Bone and Bones, Mesenchymal Stem Cells, Cells, Cultured (PMID 38971901)
- the compound inhibits the reaction [Dietary Fats promotes the reaction [Isoproterenol results in increased calcium-dependent ATPase activity]], in Heart (PMID 32329363)
- the compound inhibits the reaction [Isoproterenol promotes the reaction [Dietary Fats results in increased calcium-dependent ATPase activity]], in Heart (PMID 32329363)
- the compound inhibits the reaction [[Dexamethasone affects calcium ion homeostasis] which results in decreased abundance of Calcium], in Serum (PMID 38971901)
- the compound results in decreased cell cycle, in Hepatic Stellate Cells (PMID 18339080)
- the compound inhibits the reaction [Oxidopamine results in increased cell death], in Hippocampus (PMID 27647473)
- the compound inhibits the reaction [Oxidopamine results in increased cell death], in Cerebral Cortex (PMID 27647473)
- the compound inhibits the reaction [Oxidopamine results in increased cell death], in Neostriatum (PMID 27647473)
- the compound inhibits the reaction [Paraquat results in increased cell death], in Pulmonary Alveoli, Macrophages, Cells, Cultured (PMID 27883937)
- the compound results in decreased cell death, in Basal Ganglia (PMID 15166393)
- the compound results in increased cell death, in Myoblasts, Cell Line (PMID 16239165)
- the compound inhibits the reaction [AGT protein results in decreased cell population proliferation], in Mesenteric Arteries, Myocytes, Smooth Muscle (PMID 19451411)
- the compound inhibits the reaction [AGT protein results in decreased cell population proliferation], in Mesenteric Arteries, Endothelial Cells (PMID 19451411)
- the compound inhibits the reaction [Oxidopamine results in decreased cell population proliferation], in Cerebral Cortex (PMID 27647473)
- the compound inhibits the reaction [Oxidopamine results in decreased cell population proliferation], in Hippocampus (PMID 27647473)
- the compound inhibits the reaction [Oxidopamine results in decreased cell population proliferation], in Neostriatum (PMID 27647473)
- the compound inhibits the reaction [sodium arsenite results in increased cellular lipid catabolic process], in Aorta (PMID 25218292)
- the compound inhibits the reaction [Isoproterenol results in decreased cellular metabolic process], in Myocytes, Cardiac, Cell Line (PMID 32329363)
- the compound results in decreased cellular metabolic process, in Hepatocytes, Cells, Cultured (PMID 33600922)
- triptolide promotes the reaction [the compound results in decreased cellular metabolic process], in Hepatocytes, Cells, Cultured (PMID 33600922)
- the compound inhibits the reaction [sodium arsenite results in increased cellular response to arsenic-containing substance], in Aorta, Thoracic (PMID 25058445)
- the compound inhibits the reaction [sodium arsenite results in increased cholesterol biosynthetic process], in Serum (PMID 25218292)
- the compound results in decreased cholesterol biosynthetic process, in Serum (PMID 25218292)
- the compound results in decreased cholesterol biosynthetic process, in Plasma (PMID 21775390)
- the compound results in decreased cholesterol biosynthetic process, in Lens, Crystalline, Cells, Cultured (PMID 34890705)
- [the compound results in decreased cholesterol biosynthetic process] which results in decreased abundance of Cholesterol, in Lens, Crystalline, Cells, Cultured (PMID 34890705)
- [Quercetin co-treated with the compound] results in decreased cholesterol biosynthetic process, in Plasma (PMID 21775390)
- the compound inhibits the reaction [Nicotine affects cholesterol homeostasis], in Serum (PMID 20694523)
- the compound inhibits the reaction [sodium arsenite affects cholesterol homeostasis], in Serum (PMID 20694523)
- the compound inhibits the reaction [[[Dietary Fats co-treated with Isoproterenol] affects cholesterol metabolic process] which results in decreased abundance of Cholesterol, HDL], in Serum (PMID 32329363)
- the compound inhibits the reaction [Dietary Fats promotes the reaction [[Isoproterenol affects cholesterol metabolic process] which results in increased abundance of Cholesterol]], in Serum (PMID 32329363)
- the compound inhibits the reaction [Dietary Fats promotes the reaction [[Isoproterenol affects cholesterol metabolic process] which results in increased abundance of Cholesterol, LDL]], in Serum (PMID 32329363)
- the compound inhibits the reaction [[[Fructose co-treated with Dietary Fats] affects cholesterol metabolic process] which results in increased abundance of Cholesterol], in Plasma (PMID 32259528)
- the compound inhibits the reaction [[[Fructose co-treated with Dietary Fats] affects cholesterol metabolic process] which results in increased abundance of Cholesterol], in Liver (PMID 32259528)
- the compound inhibits the reaction [Isoproterenol promotes the reaction [[Dietary Fats affects cholesterol metabolic process] which results in increased abundance of Cholesterol, LDL]], in Serum (PMID 32329363)
- [dapagliflozin co-treated with the compound] inhibits the reaction [[[Dietary Fats co-treated with Fructose] affects cholesterol metabolic process] which results in increased abundance of Cholesterol], in Plasma (PMID 34939712)
- [dapagliflozin co-treated with the compound] inhibits the reaction [[[Fructose co-treated with Dietary Fats] affects cholesterol metabolic process] which results in increased abundance of Cholesterol], in Plasma (PMID 32259528)
- [dapagliflozin co-treated with the compound] inhibits the reaction [[[Fructose co-treated with Dietary Fats] affects cholesterol metabolic process] which results in increased abundance of Cholesterol], in Liver (PMID 32259528)
- [the compound results in increased positive regulation of cell adhesion mediated by integrin] which results in increased collagen binding involved in cell-matrix adhesion, in Aorta, Muscle, Smooth, Vascular, Cells, Cultured (PMID 12500026)
- geranylgeraniol inhibits the reaction [[the compound results in increased positive regulation of cell adhesion mediated by integrin] which results in increased collagen binding involved in cell-matrix adhesion], in Aorta, Muscle, Smooth, Vascular, Cells, Cultured (PMID 12500026)
- Mevalonic Acid inhibits the reaction [[the compound results in increased positive regulation of cell adhesion mediated by integrin] which results in increased collagen binding involved in cell-matrix adhesion], in Aorta, Muscle, Smooth, Vascular, Cells, Cultured (PMID 12500026)
- the compound inhibits the reaction [[Fructose co-treated with Dietary Fats] results in increased collagen fibril organization], in Kidney (PMID 32259528)
- the compound promotes the reaction [dapagliflozin inhibits the reaction [[Dietary Fats co-treated with Fructose] results in increased collagen fibril organization]], in Kidney (PMID 34939712)
- [dapagliflozin co-treated with the compound] inhibits the reaction [[Fructose co-treated with Dietary Fats] results in increased collagen fibril organization], in Kidney (PMID 32259528)
- the compound inhibits the reaction [Dietary Fats promotes the reaction [Isoproterenol results in increased creatine kinase activity]], in Serum (PMID 32329363)
- the compound inhibits the reaction [Isoproterenol promotes the reaction [Dietary Fats results in increased creatine kinase activity]], in Serum (PMID 32329363)
- the compound results in increased creatine kinase activity, in Serum (PMID 27345130, 27815113)
- coenzyme Q10 inhibits the reaction [the compound results in increased creatine kinase activity], in Serum (PMID 27345130)
- [the compound co-treated with dapagliflozin] inhibits the reaction [[[Fructose co-treated with Dietary Fats] affects creatinine metabolic process] which results in increased abundance of Creatinine], in Serum (PMID 32259528)
- [dapagliflozin co-treated with the compound] inhibits the reaction [[[Dietary Fats co-treated with Fructose] affects creatinine metabolic process] which results in increased abundance of Creatinine], in Serum (PMID 34939712)
- the compound inhibits the reaction [Dexamethasone results in increased fat cell differentiation], in Bone and Bones, Mesenchymal Stem Cells, Cells, Cultured (PMID 38971901)
- the compound results in decreased fat cell differentiation, in Bone and Bones, Mesenchymal Stem Cells, Cells, Cultured (PMID 38971901)
- the compound inhibits the reaction [Dexamethasone results in increased fat cell proliferation], in Femur Head, Bone Marrow (PMID 38971901)
- the compound results in increased glomerular filtration, in Kidney (PMID 17222681)
- the compound results in decreased glucose catabolic process, in Hepatocytes, Cells, Cultured (PMID 26616219)
- Dietary Fats promotes the reaction [the compound results in decreased glucose catabolic process], in Hepatocytes, Cells, Cultured (PMID 26616219)
- the compound inhibits the reaction [Streptozocin results in decreased glucose homeostasis], in Serum (PMID 30657622)
- the compound inhibits the reaction [[Streptozocin results in decreased glucose homeostasis] which results in increased abundance of Blood Glucose], in Serum (PMID 30657622)
- the compound inhibits the reaction [Dietary Fats promotes the reaction [[Isoproterenol affects glucose metabolic process] which results in increased abundance of Glucose]], in Serum (PMID 32329363)
- the compound inhibits the reaction [sodium arsenite results in decreased glutathione biosynthetic process], in Aorta (PMID 25218292)
- the compound results in decreased glutathione biosynthetic process, in Muscle, Skeletal (PMID 21775390)
- Quercetin inhibits the reaction [the compound results in decreased glutathione biosynthetic process], in Muscle, Skeletal (PMID 21775390)
- the compound inhibits the reaction [sodium arsenite results in decreased glutathione peroxidase activity], in Aorta (PMID 25218292)
- the compound inhibits the reaction [[Dietary Fats affects homocysteine metabolic process] which results in increased abundance of Homocysteine], in Heart (PMID 32048413)
- the compound results in increased hydrogen peroxide biosynthetic process, in Myocardium, Mitochondria (PMID 21775390)
- the compound results in increased hydrogen peroxide biosynthetic process, in Muscle, Skeletal, Mitochondria (PMID 21775390)
- the compound results in increased lactate dehydrogenase activity, in Muscles (PMID 27345130, 27815113)
- coenzyme Q10 inhibits the reaction [the compound results in increased lactate dehydrogenase activity], in Muscles (PMID 27345130)
- the compound inhibits the reaction [Dietary Fats promotes the reaction [Isoproterenol results in increased L-aspartate:2-oxoglutarate aminotransferase activity]], in Serum (PMID 32329363)
- the compound inhibits the reaction [Isoproterenol promotes the reaction [Dietary Fats results in increased L-aspartate:2-oxoglutarate aminotransferase activity]], in Serum (PMID 32329363)
- the compound inhibits the reaction [[Dietary Fats co-treated with Isoproterenol] results in increased leukocyte migration involved in inflammatory response], in Heart (PMID 32329363)
- [the compound co-treated with dapagliflozin] inhibits the reaction [[[Fructose co-treated with Dietary Fats] affects lipid catabolic process] which results in increased abundance of 4-hydroxy-2-nonenal], in Kidney (PMID 32259528)
- [the compound co-treated with dapagliflozin] inhibits the reaction [[[Fructose co-treated with Dietary Fats] affects lipid catabolic process] which results in increased abundance of Malondialdehyde], in Kidney (PMID 32259528)
- the compound inhibits the reaction [[Dietary Fats affects lipid catabolic process] which results in increased abundance of Malondialdehyde], in Liver (PMID 32048413)
- the compound inhibits the reaction [[[Fructose co-treated with Dietary Fats] affects lipid catabolic process] which results in increased abundance of Malondialdehyde], in Kidney (PMID 32259528)
- the compound inhibits the reaction [Dexamethasone results in increased lipid droplet formation], in Bone and Bones, Mesenchymal Stem Cells, Cells, Cultured (PMID 38971901)
- the compound inhibits the reaction [Dietary Fats results in increased lipid droplet formation], in Adipose Tissue, White (PMID 39577827)
- the compound results in decreased lipid droplet formation, in Bone and Bones, Mesenchymal Stem Cells, Cells, Cultured (PMID 38971901)

Compound: Atorvastatin (MeSH D000069059)
